Reaction: (24R,25R)-3alpha,7alpha,12alpha,24-tetrahydroxy-5beta-cholestanoyl-CoA hydro-lyase [(24E)-3alpha,7alpha,12alpha-trihydroxy-5beta-cholest-24-enoyl-CoA-forming]
KEGG reaction R04813

Equation
(24R,25R)-3alpha,7alpha,12alpha,24-Tetrahydroxy-5beta-cholestanoyl-CoA <=> (24E)-3alpha,7alpha,12alpha-Trihydroxy-5beta-cholest-24-enoyl-CoA + H2O

Compounds
H2O (C00001, H2O)
(24E)-3alpha,7alpha,12alpha-Trihydroxy-5beta-cholest-24-enoyl-CoA (C05460, C48H78N7O20P3S)
(24R,25R)-3alpha,7alpha,12alpha,24-Tetrahydroxy-5beta-cholestanoyl-CoA (C15614, C48H80N7O21P3S)

Substrate-product pairs
(24E)-3alpha,7alpha,12alpha-Trihydroxy-5beta-cholest-24-enoyl-CoA / (24R,25R)-3alpha,7alpha,12alpha,24-Tetrahydroxy-5beta-cholestanoyl-CoA (RC01217)

Pathways
Primary bile acid biosynthesis (map00120)
Metabolic pathways (map01100)

Modules
Bile acid biosynthesis, cholesterol => cholate/chenodeoxycholate (M00104)
beta-Oxidation, peroxisome, tri/dihydroxycholestanoyl-CoA => choloyl/chenodeoxycholoyl-CoA (M00862)

Enzymes
3alpha,7alpha,12alpha-trihydroxy-5beta-cholest-24-enoyl-CoA hydratase (EC 4.2.1.107)

Orthologs
(3R)-3-hydroxyacyl-CoA dehydrogenase / 3a,7a,12a-trihydroxy-5b-cholest-24-enoyl-CoA hydratase / enoyl-CoA hydratase 2 (HSD17B4, K12405): human HSD17B4

Cross-references
RHEA: 18936

References
Russell DW. The enzymes, regulation, and genetics of bile acid synthesis. Annu Rev Biochem 72:137-74 (2003) PMID:12543708
Kurosawa T et al. Conjugation reactions catalyzed by bifunctional proteins related to beta-oxidation in bile acid biosynthesis. Steroids 66:107-14 (2001) PMID:11146090
